EC 3.2.1.78: mannan endo-1,4-beta-mannosidase (BRENDA) (part 7 of 7)
Reaction: Manbeta(1-4)Manbeta(1-4)Manbeta(1-4)Manbeta(1-4)Man + H2O = Manbeta(1-4)Manbeta(1-4)Man + Manbeta(1-4)Man

Marchetti, R.; Berrin, J.G.; Couturier, M.; Ul Qader, S.A.; Molinaro, A.; Silipo, A. NMR analysis of the binding mode of two fungal endo-beta-1,4-mannanases from GH5 and GH26 families (2016), Org. Biomol. Chem., 14, 314-322 .
Organisms: Podospora anserina
Protein: Pa_6_490 (B2B3C0)
Substrates and products: mannopentaose + H2O -> mannotetraose + ?; mannotriose + H2O -> ?
Function: metabolism (the enzyme is involved in the hydrolysis of plant cell wall mannans and heteromannans)
Post-translational modification: glycoprotein
Names used: endo-beta-1,4-mannanase; Man5A

Jiang, B.; Sun, Z.; Hou, Y.; Yang, L.; Yang, F.; Chen, X.; Li, X. Isolation and properties of an endo-beta-mannanase-producing Bacillus sp. LX114 capable of degrading guar gum (2016), Prep. Biochem. Biotechnol., 46, 495-500 .
Organisms: Bacillus sp. LX114
Substrates and products: aesculin + H2O -> aesculetin + D-glucose; Gelatin + H2O -> ?; guar gum + H2O -> ? (highest activity); no activity with cellulose, casein and pectin; starch + H2O -> ?
Post-translational modification: glycoprotein
pH optimum: 7
pH range: 6-8 (high activity between pH 6.0 and 8.0)
Temperature optimum: 30 °C
Temperature range: 25-40 °C (high activity between 25 and 40°C)
Application: food industry (the enzyme is involved in the degradation of plant cell wall, resulting in an increase in feed conversion efficiency of animal feed and improvement in the growth performance of broilers. The enzyme can also be used for hydrolyzing galactomannans present in coffee extract to inhibit gel formation during freezed-drying of the instant coffee)
Names used: endo-beta-mannanase

Liu, H.; Gong, J.; Li, H.; Lu, Z.; Li, H.; Qian, J.; Xu, Z.; Shi, J. Biochemical characterization and cloning of an endo-1,4-beta-mannanase from Bacillus subtilis YH12 with unusually broad substrate profile (2015), Process Biochem., 50, 712-721 .
Organisms: Bacillus subtilis, Bacillus subtilis YH12
Substrates and products: carrageenan gum + H2O -> ? (71% activity compared to locust bean gum) [Bacillus subtilis, Bacillus subtilis YH12]; ceratonia siliqua gum + H2O -> ? (46.6% activity compared to locust bean gum) [Bacillus subtilis]; fenugreek gum + H2O -> ? (268.1% activity compared to locust bean gum) [Bacillus subtilis]; galactomannan + H2O -> ? (the enzyme exhibits higher activity on galactomannan branched with (1->6)-linked alpha-D-galactose than glucomannan) [Bacillus subtilis, Bacillus subtilis YH12]; glucomannan + H2O -> ? [Bacillus subtilis, Bacillus subtilis YH12]; guar gum + H2O -> ? (350% activity compared to locust bean gum) [Bacillus subtilis, Bacillus subtilis YH12]; konjac powder + H2O -> mannobiose + mannotriose + mannotetraose + mannopentaose + mannohexaose + mannoheptaose (85.1% activity compared to locust bean gum) [Bacillus subtilis]; locust bean gum + H2O -> mannose + mannobiose + mannotriose + mannotetraose + mannopentaose + mannohexaose + mannoheptaose (100% activity) [Bacillus subtilis]; no activity on starch and xylan [Bacillus subtilis, Bacillus subtilis YH12]; xanthan gum + H2O -> mannose + mannobiose (345.6% activity compared to locust bean gum) [Bacillus subtilis]
Metals and ions: Ba2+ (228.3% activity at 1 mM) [Bacillus subtilis]; Co2+ (120.7% activity at 1 mM) [Bacillus subtilis]; K+ (119.8% activity at 1 mM) [Bacillus subtilis]; Mg2+ (137.1% activity at 1 mM) [Bacillus subtilis]; Na+ (121.9% activity at 1 mM) [Bacillus subtilis]
Activators (+): 2-mercaptoethanol (123.7% activity at 1 mM) [Bacillus subtilis]; Tween 20 (109.9% activity at 1 mM) [Bacillus subtilis]; Tween 40 (125.4% activity at 1 mM) [Bacillus subtilis]; Tween 60 (106.8% activity at 1 mM) [Bacillus subtilis]
Inhibitors (-): Ag+ (35.7% residual activity at 5 mM) [Bacillus subtilis]; Al3+ (84.7% residual activity at 5 mM) [Bacillus subtilis]; Cu2+ (95.2% residual activity at 5 mM) [Bacillus subtilis]; dithiothreitol (85.5% residual activity at 5 mM) [Bacillus subtilis]; EDTA (26.8% residual activity at 5 mM) [Bacillus subtilis]; Fe3+ (80.9% residual activity at 1 mM) [Bacillus subtilis]; Li+ (96.3% residual activity at 1 mM) [Bacillus subtilis]; Mn2+ (89.6% residual activity at 5 mM) [Bacillus subtilis]; phenylmethylsulfonyl fluoride (80.3% residual activity at 5 mM) [Bacillus subtilis]; SDS (79.7% residual activity at 5 mM) [Bacillus subtilis]; Zn2+ (95% residual activity at 5 mM) [Bacillus subtilis]
Post-translational modification: glycoprotein [Bacillus subtilis]
Subunits: x * 40000, SDS-PAGE [Bacillus subtilis]
pH optimum: 6.5 [Bacillus subtilis]
pH range: 3-8 (more than 60% activity between pH 3.0 and 8.0, no activity at pH 10.0) [Bacillus subtilis]
Temperature optimum: 55 °C [Bacillus subtilis]
Temperature range: 40-60 °C (more than 80% activity between 40 and 60°C, less than 10% activity at 65°C) [Bacillus subtilis]
pH stability: 3-9 (after 1 h incubation at pH 3.0, 4.0, 5.0, 6.0, 7.0, 8.0 and 9.0, the enzyme retains about 68%, 82%, 93%, 95%, 90%, 68%, and 42% activity, respectively) [Bacillus subtilis]
Thermal stability: 40-60 °C (the enzyme is stable up to 60°C and retains 85% of its activity after 1.0 h of incubation) [Bacillus subtilis]
Cloning: expressed in Escherichia coli JM109 cells [Bacillus subtilis]
Purification: ammonium sulfate precipitation, DEAE column chromatography and Sephadex G75 gel filtration [Bacillus subtilis]
Names used: endo-1,4-beta-mannanase [Bacillus subtilis]

Eom, G.; Oh, J.; Park, J.; Jegal, J.; Song, J. Secretory production of enzymatically active endo-beta-1,4-mannanase from Bacillus subtilis by ABC exporter in Escherichia coli (2016), Process Biochem., 51, 999-1005 .
Organisms: Bacillus subtilis, Bacillus subtilis WL7
Substrates and products: locust bean gum + H2O -> ? [Bacillus subtilis, Bacillus subtilis WL7]
Post-translational modification: glycoprotein [Bacillus subtilis]
pH optimum: 6 [Bacillus subtilis]
pH range: 5-8 (about 30% activity at pH 4.0, about 90% activity at pH 5.0, 100% activity at pH 6.0, about 90% activity at pH 7.0, about 70% activity at pH 8.0, about 20% activity at pH 9.0) [Bacillus subtilis]
Temperature optimum: 55 °C [Bacillus subtilis]
Temperature range: 45-60 °C (about 60% activity at 45°C, about 80% activity at 50°C, 100% activity at 55°C, about 80% activity at 60°C, about 20% activity at 65°C) [Bacillus subtilis]
pH stability: 6-9 (the enzyme is highly stable with 100% activity remaining after 1 h within a pH range of 6.0-9.0 and about 80-90% activity remaining after 1 h within a pH range of 4.0-5.0. No residual activity is detected at pH 3.0) [Bacillus subtilis]
Thermal stability: 35-45 °C (the relatively high thermostability is retained after 1 h in the temperature range of 35-45°C and the stability rapidly decreases above 60°C) [Bacillus subtilis]
Stability: the fused signal sequence of metalloprotease PrtA does not affect the enzymatic properties of the enzyme [Bacillus subtilis]
Cloning: expressed in Escherichia coli XL10-Gold cells [Bacillus subtilis]
Purification: ammonium sulfate precipitation, DEAE-Sepharose column chromatography and Q-Sepharose column chromatography [Bacillus subtilis]
Names used: endo-beta-1,4-mannanase [Bacillus subtilis]

Tuntrakool, P.; Keawsompong, S. Kinetic properties analysis of beta-mannanase from Klebsiella oxytoca KUB-CW2-3 expressed in Escherichia coli (2018), Protein Expr. Purif., 146, 23-26 .
Organisms: Klebsiella oxytoca, Klebsiella oxytoca KUB-CW2-3
Substrates and products: defatted copra meal + H2O -> ? [Klebsiella oxytoca, Klebsiella oxytoca KUB-CW2-3]; ivory nut mannan + H2O -> ? (lowest activity) [Klebsiella oxytoca, Klebsiella oxytoca KUB-CW2-3]; konjac glucomannan + H2O -> ? (highest activity) [Klebsiella oxytoca, Klebsiella oxytoca KUB-CW2-3]; locust bean gum + H2O -> ? [Klebsiella oxytoca, Klebsiella oxytoca KUB-CW2-3]; no activity with carboxymethyl cellulose [Klebsiella oxytoca, Klebsiella oxytoca KUB-CW2-3]
Specific activity: 240 µmol/min/mg (crude lysate, at pH 4.0 and 40°C) [Klebsiella oxytoca]; 11900 µmol/min/mg (after 51fold purification, at pH 4.0 and 40°C) [Klebsiella oxytoca]
Post-translational modification: glycoprotein [Klebsiella oxytoca]
Subunits: x * 43000, SDS-PAGE [Klebsiella oxytoca]
Cloning: expressed in Escherichia coli strain KMAN-3 [Klebsiella oxytoca]
Purification: Ni-NTA agarose resin column chromatography [Klebsiella oxytoca]
Names used: Beta-mannanase [Klebsiella oxytoca]; endo-1,4-beta-mannanase [Klebsiella oxytoca]; KMAN-3 (recombinant enzyme) [Klebsiella oxytoca]

Seesom, W.; Thongket, P.; Yamamoto, T.; Takenaka, S.; Sakamoto, T.; Sukhumsirichart, W. Purification, characterization, and overexpression of an endo-1,4-beta-mannanase from thermotolerant Bacillus sp. SWU60 (2017), World J. Microbiol. Biotechnol., 33, 53 .
Organisms: Bacillus sp. SWU60
Protein: A0A0K2S4R5
Substrates and products: beta-1,4-mannan + H2O -> mannose + mannobiose + mannotriose (87% activity compared to konjac glucomannan); carob galactomannan + H2O -> ? (56% activity compared to konjac glucomannan); konjac glucomannan + H2O -> ? (100% activity); locust bean gum + H2O -> ?; the enzyme does not show activity toward guar galactomannan, 4-nitrophenyl beta-D-mannopyranoside, mannobiose, birchwood xylan, or carboxymethyl cellulose
Metals and ions: Ba2+ (106% activity at 1 mM); Cd2+ (104% activity at 1 mM); Cu2+ (106% activity at 1 mM); not influenced by Co2+ and Ni2+
Inhibitors (-): Ag+ (96% residual activity at 1 mM); EDTA (78% residual activity at 1 mM); Hg2+ (4% residual activity at 1 mM); Mn2+ (67% residual activity at 1 mM); Na+ (87% residual activity at 1 mM)
Specific activity: 0.3 µmol/min/mg (crude enzyme, at pH 6.0 and 60°C); 14 µmol/min/mg (after 46.7fold purification, at pH 6.0 and 60°C)
Post-translational modification: glycoprotein
Subunits: x * 38000, native purified enzyme, SDS-PAGE; x * 54000, recombinant protein, SDS-PAGE
pH optimum: 6
pH range: 5-8 (more than 60% activity between pH 5.0 and 8.0)
Temperature optimum: 60 °C
Temperature range: 30-80 °C (more than 60% activity between 30 and 80°C)
pH stability: 5-9 (the enzyme is stable at pH 5.0-9.0 at 4 °C for 16 h)
Thermal stability: 30-60 °C (the enzyme is stable up to 60°C for 1 h. At 70°C, the activity drops to less than 40% after 1h)
Cloning: expressed in Escherichia coli BL21 (DE3) cells
Purification: butyl-Toyopearl 650 M column chromatography, DEAE-Toyopearl 650 M column chromatography, Mono Q column chromatography, Mono S column chromatography, Superdex 75 gel filtration, and HisTrap column chromatography
Names used: endo-1,4-beta-mannanase; ManS2